# DnaJ homolog subfamily A member 1 (gene DNAJA1, UniProt P31689, HMDBP12598); also called DnaJ protein homolog 2, HSDJ, Heat shock 40 kDa protein 4, Heat shock protein J2, Human DnaJ protein 2, HSJ-2, hDj-2

Organism: Homo sapiens
Specific function: Co-chaperone for HSPA8/Hsc70 (PubMed:10816573). Stimulates ATP hydrolysis, but not the folding of unfolded proteins mediated by HSPA1A (in vitro) (PubMed:24318877). Plays a role in protein transport into mitochondria via its role as co-chaperone. Functions as co-chaperone for HSPA1B and negatively regulates the translocation of BAX from the cytosol to mitochondria in response to cellular stress, thereby protecting cells against apoptosis (PubMed:14752510). Promotes apoptosis in response to cellular stress mediated by exposure to anisomycin or UV (PubMed:24512202).
Domains: DnaJ (PF00226), DnaJ_C (PF01556), DnaJ_CXXCXGXG (PF00684)

## Pathways
Protein processing in endoplasmic reticulum (map04141)

## Gene Ontology
Biological process: negative regulation of protein ubiquitination; toxin transport; regulation of protein transport; protein localization to mitochondrion; negative regulation of nitrosative stress-induced intrinsic apoptotic signaling pathway; negative regulation of establishment of protein localization to mitochondrion; DNA damage response, detection of DNA damage; response to unfolded protein; androgen receptor signaling pathway; response to heat; negative regulation of JUN kinase activity; sperm motility; negative regulation of apoptotic process; protein folding; positive regulation of apoptotic process; spermatogenesis
Cellular component: mitochondrion; extracellular vesicular exosome; nucleus; cytoplasmic side of endoplasmic reticulum membrane; membrane; perinuclear region of cytoplasm; microtubule cytoskeleton; cytosol
Molecular function: chaperone binding; metal ion binding; ATP binding; ubiquitin protein ligase binding; Tat protein binding; G protein-coupled receptor binding; C3HC4-type RING finger domain binding; ATPase activator activity; low-density lipoprotein particle receptor binding; unfolded protein binding; Hsp70 protein binding

## References
PMID 14702039, PMID 15489334, PMID 15592455, PMID 19608861, PMID 18669648, PMID 19690332, PMID 18691976, PMID 17924679, PMID 19413330, PMID 20068231, PMID 22814378, PMID 23186163, PMID 21269460, PMID 25944712, PMID 21406692, PMID 8334161, PMID 8334160, PMID 15595953, PMID 9192730, PMID 10816573, PMID 14654843, PMID 14752510, PMID 24318877, PMID 25281747, PMID 24512202